SFPQ
Type: protein
Organism: Homo sapiens
Identifier: P23246
Protein name: Splicing factor, proline- and glutamine-rich

Curated causal relations that act on it:
1. THRAP3 (Thyroid hormone receptor-associated protein 3) down-regulates SFPQ by binding.
  Evidence (PMID 20932480; Homo sapiens): Here we demonstrate that in resting tcells psf is directly phosphorylated by gsk3, thus promoting interaction of psf with trap150, which prevents psf from binding cd45 pre-mrna. Upon tcell activation, reduced gsk3 activity leads to reduced psf phosphorylation, releasing psf from trap150 and allowing it to bind cd45 splicing regulatory elements and repress exon inclusion.
2. ALK (ALK tyrosine kinase receptor) down-regulates SFPQ by phosphorylation at Tyr293 (RRPGEKTyTQRCRLF).
  Evidence (PMID 17537995; Homo sapiens, lymphoma cell): Furthermore, psf was shown to be a direct substrate of purified alk kinase domain in vitro, and psf tyr293 was identified as the site of phosphorylation. Psf phosphorylation also increased its binding to rna and decreased the psf-mediated suppression of gage6 expression.
3. GSK3A (Glycogen synthase kinase-3 alpha) down-regulates SFPQ by phosphorylation at Thr687 (PRGMGPGtPAGYGRG).
  Evidence (PMID 20932480; Homo sapiens): Psf is directly phosphorylated by gsk3, thus promoting interaction of psf with trap150, which prevents psf from binding cd45 pre-mrna. / threonine phosphorylation of psf by gsk3 primarily occurs on residue t687
  Evidence (PMID 20932480; Homo sapiens): Here we demonstrate that in resting tcells psf is directly phosphorylated by gsk3, thus promoting interaction of psf with trap150, which prevents psf from binding cd45 pre-mrna. Upon tcell activation, reduced gsk3 activity leads to reduced psf phosphorylation, releasing psf from trap150 and allowing it to bind cd45 splicing regulatory elements and repress exon inclusion.
4. GSK3B (Glycogen synthase kinase-3 beta) down-regulates SFPQ by phosphorylation at Thr687 (PRGMGPGtPAGYGRG).
  Evidence (PMID 20932480; Homo sapiens): We conclude that t687 is the primary site of threonine phosphorylation in psf. Gsk3 directly phosphorylates the splicing regulatory protein psf. In this phosphorylated form, psf is sequestered in a complex with trap150, precluding it from binding the ess1 sequence in cd45 alternatively spliced exons. Upon t?_Cell stimulation, reduced gsk3 activity leads to reduced psf phosphorylation, thereby releasing psf from trap150 and allowing it to participate in activation-induced cd45 exon skipping
  Evidence (PMID 20932480; Homo sapiens): Psf is directly phosphorylated by gsk3, thus promoting interaction of psf with trap150, which prevents psf from binding cd45 pre-mrna. / threonine phosphorylation of psf by gsk3 primarily occurs on residue t687
5. PTK6 (Protein-tyrosine kinase 6) down-regulates the activity of SFPQ by phosphorylation.
  Evidence (PMID 19439179; Homo sapiens): BRK phosphorylates PSF promoting its cytoplasmic localization and cell cycle arrest. These data suggest that BRK activity impedes the ability of PSF to bind RNA.To map the PSF tyrosine residues phosphorylated by BRK and assess if the PSF N-terminal is required for phosphorylation, we co-transfected HEK293 cells with various GFP-PSF deletion mutants in the presence or absence myc-BRK-YF.